AIFM1
Type: protein
Organism: Homo sapiens
Identifier: O95831
Protein name: Apoptosis-inducing factor 1, mitochondrial

Curated causal relations that act on it:
BAK1 (Bcl-2 homologous antagonist/killer) up-regulates AIFM1 by relocalization.
  Evidence (PMID 23003569; Homo sapiens): First, bax/bak-mediated momp leads to the release of a significant part of the cyt c, smac/diablo and htra2/omi proteins. in a third step, cyt c, smac/diablo and htra2/omi, which were released into the cytosol, trigger caspase activation. This is necessary to alter the physical association of aif and endog with the im to enable their relocation to the cytosol.

TP53 (Cellular tumor antigen p53) increases the expression of AIFM1 by transcriptional regulation.
  Evidence (PMID 23506862; Homo sapiens): P53 regulates basal expression of AIF and SCO2 and facilitates oxidative phosphorylation. The expression of GLUT1, GLUT4, and HK2 is negatively regulated by p53, whereas TIGAR expression is induced by p53. The net result of p53-mediated regulation of these glycolytic enzymes is the suppression of glycolysis. In addition, p53 directly binds and inhibits G6PD activity and downregulates the pentose phosphate pathway.

PAK5 (Serine/threonine-protein kinase PAK 5) down-regulates the activity of AIFM1 by phosphorylation at Thr281 (GAEVKSRtTLFRKIG).
  Evidence (PMID 33867848; Homo sapiens): Our results show that PAK5 can phosphorylate Thr-281 of AIF, which is included in its NLS1 sequence. These results suggested that PAK5 inhibited AIF from entering the nucleus through phosphorylation of AIF T281 site, thus inhibiting cell apoptosis.

PAK6 (Serine/threonine-protein kinase PAK 6) down-regulates the activity of AIFM1 by phosphorylation at Thr281 (GAEVKSRtTLFRKIG).
  Evidence (PMID 33867848; Homo sapiens): Furthermore, PAK5 phosphorylates AIF at Thr281 site to inhibit the formation of AIF/importin α3 complex, leading to decrease AIF nuclear translocation. These results suggested that PAK5 can inhibit AIF from entering the nucleus and prevent caspase- independent apoptosis.

XIAP (E3 ubiquitin-protein ligase XIAP) destabilizes AIFM1 by ubiquitination.
  Evidence (PMID 22103349; Homo sapiens): Notably, cotransfection of XIAP along with AIF resulted in the complete inhibition of DNA degradation (21.2% degraded nuclei), suggesting that XIAP directly abrogates the ability of AIF to induce chromatin degradation. XIAP binds and ubiquitinates AIF, and in this study, we determined the functional consequences of XIAP-mediated AIF ubiquitination.